FOXL2: pathway-derived functional interactions
Reactome functional interaction network. Organism: Homo sapiens.

- FOXL2 is acted on by [catalysis, shared input] SUMO1, UBE2I.
- FOXL2 is acted on by [catalysis] PIAS1.
- FOXL2 is acted on by [expression control] CTBP2, SUZ12.